# Microphthalmia associated with colobomatous cyst
Organism: Homo sapiens
Source: DisGeNet, disease

Members (8):
1. ABCB6, GDF3, GDF6, RBP4, SHH, STRA6, TENM3, VSX2